Text mining of the figure suggests these Homo sapiens genes: BCL2, FGFR2, SOX9
Text mining of the figure suggests these Mus musculus genes: Bcl2, Cdk4, Fgfr2, pf, Csl, Sox9

Caption: Proposed Molecular Mechanisms of PF in Circumventing Breast Cancer Resistance to Tamoxifen. PF inhibits the FGFR2 pathway through its downstream signaling. PF also inhibits the transcriptional activity of FGFR2 through inhibition of Notch signaling
Paper: Genomic Understanding Reveals the Important Role of FGFR2 as Paeoniflorin Target for Circumventing Breast Cancer Resistance to Tamoxifen. Moh Arikus Wibowo, et al. Asian Pac J Cancer Prev. 2021 Dec;22(12):3949-3958. PMC9080378, F7
Pathway figure: Genomic Understanding Reveals the Important Role of FGFR2 as Paeoniflorin Target for Circumventing Breast Cancer Resistance to Tamoxifen
